Candidate Homo sapiens genes, from OCR of the figure and alias matching: CUX1, NPPA, AOC1, SUGCT, SLN

Caption: Gibberellin metabolism and signaling pathway in plants (GA1 is the major bioactive GA in seeds of cereals such as wheat). GGDP, geranylgeranyl diphosphate; CDP, ent-copalyl diphosphate; CPS, ent-copalyl diphosphate synthase; KS, ent-kaurene synthase; KO, ent-kaurene oxidase; KAO, ent-kaurenoic acid oxidase; GA20ox, GA20 oxidase; GA3ox, GA3 oxidase; GA2ox, GA2 oxidase; GID1, gibberellin insensitive dwarf 1; GID2, gibberellin insensitive dwarf 2; SLN, slender1 in barley; SLR1, slender rice1; RHT, reduced height; GAMYB, GA regulated MYB transcriptional regulator; KGM, kinase associated with GAMYB.
Paper: Molecular Mechanisms Underlying Abscisic Acid/Gibberellin Balance in the Control of Seed Dormancy and Germination in Cereals. Pham A. Tuan, et al. Front Plant Sci. 2018;9:668. PMC5974119, F2
Pathway figure: Gibberellin metabolism and signaling pathway in plants (GA1 is the major bioactive GA in seeds of cereals such as wheat)
